MNXR94769: 2-Acyl-sn-glycero-3-phosphoglycerol (n-C18:0) transporter via facilitated diffusion (periplasm)

Reaction: 2-Acyl-sn-glycero-3-phosphoglycerol (n-C18:0) [side 1] = 2-Acyl-sn-glycero-3-phosphoglycerol (n-C18:0) [side 2]
Mass and charge balanced. Transport between compartments.
Compounds:
- 2-Acyl-sn-glycero-3-phosphoglycerol (n-C18:0) (MNXM729358; biggM:2agpg180)

The same reaction in each source database:
- BiGG 2AGPG180tipp (2-Acyl-sn-glycero-3-phosphoglycerol (n-C18:0) transporter via facilitated diffusion (periplasm)): 2-Acyl-sn-glycero-3-phosphoglycerol (n-C18:0) [cytosol] = 2-Acyl-sn-glycero-3-phosphoglycerol (n-C18:0) [periplasm]
